Curated chemical-gene interactions, Comparative Toxicogenomics Database
Organism: Homo sapiens

Interactions in context:
- the compound inhibits the reaction [pregna-4,17-diene-3,16-dione results in decreased activity of NR1H4 protein] (PMID 25257666)

Compound: Ethylestrenol (MeSH D005032)
